# Clear Cell Meningioma
Organism: Homo sapiens
Source: DisGeNet, disease

Members (12):
1. AKT1, ALAD, BAP1, CST3, CSTB, CTSL, HES1, MLLT10, NF2, PGR, PTEN, SMO